USA300HOU_2248 regulon
Staphylococcus aureus subsp. aureus USA300_TCH1516, Abasy Atlas

Targets (24):
- USA300HOU_1350, response regulator
- USA300HOU_2034, accessory gene regulator protein C
- scdA (USA300HOU_0270), cell wall biosynthesis protein ScdA
- Sauraur_010100004482, accessory gene regulator protein B
- Sauraur_010100012399, cell division and morphogenesis protein ScdA
- Sauraur_010100004467, accessory gene regulator protein A
- Sauraur_010100012404, sensor histidine kinase LytS
- Sauraur_010100012409, response regulator LytR
- agrB (USA300HOU_2032), accessory gene regulator protein B
- USA300HOU_0997, bifunctional N-acetylmuramoyl-L-alanine amidase/mannosyl-glycoprotein endo-beta-N-acetylglucosaminidase
- USA300HOU_1349, sensor histidine kinase
- lrgB (USA300HOU_0274), antiholin-like protein LrgB
- lrgA (USA300HOU_0273), murein hydrolase regulator LrgA
- Sauraur_010100010266, autolysin
- Sauraur_010100007298, response regulator
- USA300HOU_2035, accessory gene regulator protein A
- USA300HOU_2033, accessory gene regulator protein D
- Sauraur_010100004477, accessory gene regulator protein D
- Sauraur_010100004472, accessory gene regulator protein C
- Sauraur_010100007303, sensor histidine kinase
- Sauraur_010100012414, murein hydrolase regulator LrgA
- USA300HOU_0272, response regulator LytR
- USA300HOU_0271, sensor histidine kinase LytS
- Sauraur_010100012419, murein hydrolase regulator LrgB
